Gluconeogenesis in Streptococcus pyogenes serotype M49 (strain NZ131)

Class: Carbohydrate biosynthesis

Member: Glucose-6-phosphate isomerase, gene pgi (Spy49_0188), UniProt B5XJM0, EC 5.3.1.9
  alpha-D-glucose 6-phosphate = beta-D-fructose 6-phosphate [RHEA:11816]
  Location: Cytoplasm
  Evidence for the pathway: by sequence model
Member: Triosephosphate isomerase, gene tpiA (Spy49_0516), UniProt B5XKI2, EC 5.3.1.1
  D-glyceraldehyde 3-phosphate = dihydroxyacetone phosphate [RHEA:18585]
  Location: Cytoplasm
  Function: Involved in the gluconeogenesis. Catalyzes stereospecifically the conversion of dihydroxyacetone phosphate (DHAP) to D-glyceraldehyde-3-phosphate (G3P).
  Evidence for the pathway: by sequence model
